SNRPCP2 (Homo sapiens): relations recorded in Comparative Toxicogenomics Database

SNRPCP2 is affected by temozolomide [PMID 31758290].